6 reactions in ModelSEED biochemistry, ordered through shared intermediates.

1. IdB 1027 + UDP-D-galactopyranose <=> UDP + Cyanidin 3-O-galactoside
  unnamed reaction, rxn44151; EC 2.4.1.294
2. UDP-xylose + Cyanidin 3-O-galactoside <=> UDP + H+ + cyanidin 3-O-(beta-D-xylosyl-(1->2)-beta-D-galactoside)
  unnamed reaction, rxn44943; EC 2.4.2.50; dG'0 -2.3 +/- 0.5 kcal/mol (eQuilibrator)
3. UDP-glucose + cyanidin 3-O-(beta-D-xylosyl-(1->2)-beta-D-galactoside) <=> UDP + H+ + cyanidin 3-O-(6-O-beta-D-glucosyl-2-O-beta-D-xylosyl-beta-D-galactoside)
  cyanidin 3-O-glactoside 2"-O-xyloside glucosykltransferase, rxn47803; dG'0 -3.0 +/- 0.6 kcal/mol (eQuilibrator)
4. 1-Feruloyl-D-glucose + cyanidin 3-O-(6-O-beta-D-glucosyl-2-O-beta-D-xylosyl-beta-D-galactoside) <=> D-Glucose + H+ + cyanidin O-O-[6-O-(6-O-feruloyl-beta-D-glucosyl)-2-O-beta-D-xylosyl-beta-D-galactoside]
  unnamed reaction, rxn42790; EC 2.3.1.213
5. 1-O-coumaroyl-beta-D-glucose + cyanidin 3-O-(6-O-beta-D-glucosyl-2-O-beta-D-xylosyl-beta-D-galactoside) <=> D-Glucose + H+ + cyanidin O-O-[6-O-(6-O-4-hydroxycinnamoyl-beta-D-glucosyl)-2-O-beta-D-xylosyl-beta-D-galactoside]
  unnamed reaction, rxn45635
6. 1-O-Sinapoyl-beta-D-glucose + cyanidin 3-O-(6-O-beta-D-glucosyl-2-O-beta-D-xylosyl-beta-D-galactoside) <=> D-Glucose + H+ + cyanidin O-O-[6-O-(6-O-sinapoyl-beta-D-glucosyl)-2-O-beta-D-xylosyl-beta-D-galactoside]
  unnamed reaction, rxn46051

The MetaCyc pathway above is acylated cyanidin galactoside biosynthesis.
Classes: Anthocyanin Biosynthesis; Flavonoid Biosynthesis; Phenylpropanoid Derivative Biosynthesis; Secondary Metabolite Biosynthesis